Left side:
- 5beta-cholestane-3alpha,7alpha-diol [5β-cholestane-3α,7α-diol]: CHEBI:28047; formula C27H48O2, charge 0; SMILES CC(C)CCC[C@@H](C)[C@H]1CC[C@H]2[C@@H]3[C@H](O)C[C@@H]4C[C@H](O)CC[C@]4(C)[C@H]3CC[C@]12C
- reduced [NADPH--hemoprotein reductase]: GENERIC:11964; reactive part FMNH2 (CHEBI:57618)
- O2 [dioxygen]: CHEBI:15379; formula O2, charge 0; SMILES O=O
Right side:
- 5beta-cholestane-3alpha,7alpha,25-triol [5β-cholestane-3α,7α,25-triol]: CHEBI:169972; formula C27H48O3, charge 0; SMILES C[C@H](CCCC(C)(C)O)[C@H]1CC[C@H]2[C@@H]3[C@H](O)C[C@@H]4C[C@H](O)CC[C@]4(C)[C@H]3CC[C@]12C
- oxidized [NADPH--hemoprotein reductase]: GENERIC:11965; reactive part FMN (CHEBI:58210)
- H2O [water]: CHEBI:15377; formula H2O, charge 0; SMILES O
- H(+) [hydron]: CHEBI:15378; formula H, charge 1; SMILES [H+]
Reaction SMILES (left to right): [H][C@@]12C[C@H](O)CC[C@]1(C)[C@@]1([H])CC[C@@]3(C)[C@@]([H])(CC[C@]3([H])[C@H](C)CCCC(C)C)[C@]1([H])[C@H](O)C2.CC1=C(C)C=C2C(=C1)NC1=C(NC(=O)NC1=O)N2C[C@H](O)[C@H](O)[C@H](O)COP(=O)([O-])[O-].O=O>>[H][C@@]12C[C@H](O)CC[C@]1(C)[C@@]1([H])CC[C@@]3(C)[C@@]([H])(CC[C@]3([H])[C@H](C)CCCC(C)(C)O)[C@]1([H])[C@H](O)C2.CC1=C(C)C=C2C(=C1)/N=C1/C(=O)[N-]C(=O)N=C1N2C[C@H](O)[C@H](O)[C@H](O)COP(=O)([O-])[O-].[H]O[H].[H+]
Status: approved, chemically balanced.

Enzymes curated in Swiss-Prot (1 proteins, 1 organisms):
- Sus scrofa (Pig): CYP2D25, Vitamin D(3) 25-hydroxylase (O46658; experimental; PMID:1445236, PMID:2169238)

Literature: PMID:1445236, PMID:2169238

These participants make up RHEA:67384: 5beta-cholestane-3alpha,7alpha-diol + reduced [NADPH--hemoprotein reductase] + O2 = 5beta-cholestane-3alpha,7alpha,25-triol + oxidized [NADPH--hemoprotein reductase] + H2O + H(+)
